Reaction: L-alanine + 2 H(+) + NADPH = (S)-2-aminopropanal + NADP(+) + H2O
Mass and charge balanced.
Compounds:
- L-alanine (MNXM1105732; chebi:57972), C3H7NO2, charge 0, SMILES C[C@H]([NH3+])C(=O)[O-]
- H(+) (MNXM1; mnx:PROTON), H, charge 1, SMILES [H+]
- NADPH (MNXM738702; chebi:57783), C21H26N7O17P3, charge -4, SMILES NC(=O)C1=CN([C@@H]2O[C@H](COP(=O)([O-])OP(=O)([O-])OC[C@H]3O[C@@H](N4C=NC5=C4N=CN=C5N)[C@H](OP(=O)([O-])[O-])[C@@H]3O)[C@@H](O)[C@H]2O)C=CC1
- (S)-2-aminopropanal (MNXM12043; metacycM:CPD-9375), C3H8NO, charge 1, SMILES C[C@H]([NH3+])C=O
- NADP(+) (MNXM5; chebi:58349), C21H25N7O17P3, charge -3, SMILES NC(=O)C1=CC=C[N+]([C@@H]2O[C@H](COP(=O)([O-])OP(=O)([O-])OC[C@H]3O[C@@H](N4C=NC5=C4N=CN=C5N)[C@H](OP(=O)([O-])[O-])[C@@H]3O)[C@@H](O)[C@H]2O)=C1
- H2O (WATER; mnx:WATER), H2O, charge 0, SMILES [H]O[H]

The same reaction in each source database:
- ModelSEED: H2O + NADP + L-2-aminopropionaldehyde = NADPH + L-Alanine + 2 H+

Names: RXN-8945.c.metaexp.NADP_NADPH

Source identifiers: ModelSEED rxn37382
MetaNetX MNXR182313
